Text mining of the figure suggests these Homo sapiens genes: HAND2, GATA3, GREM2, PRRX1, BARX1

Caption: Summary of Zebrafish Studies on TGF-β Signaling and Pharyngeal Arch Patterning. (A) During the early stages of pharyngeal arch (PA) patterning (18–20 hpf), a ventral source of BMP activates Endothelin (Edn) signaling, which induces the expression of ventral-promoting transcription factors in the PAs (dlx5a/6a, hand2). BMP signaling also directly induced the expression of hand2 in the ventral PAs. Notch signaling (via jag1b) specifies the dorsal domain. There is also evidence that BMP signaling regulates the formation of the trabeculae in the maxillary domain (M) during this period, however how this is achieved in zebrafish in unclear. BMP is opposed by TGF-β signaling during this period, and the scaffolding protein Wdr68 permits BMP signaling by sequestering Smad2/3 and thereby inhibiting TGF-β signaling. In later stages of PA patterning (24 hpf onwards), the BMP (induced by Wnt signling) and Edn pathways act independently: BMP signaling activates the expression of ventral (hand2) and intermediate-ventral (msx1a) genes, whereas Edn induces the expression of intermediate identity specifiers (dlx3b/5a/6a, nkx3.2). Dorsal Notch signaling induces the expression of grem2, which inhibits BMP signaling and restricts hand2/msx1a to the ventral-most region of the arches. In turn, BMP signaling restricts the expression of grem2 to the dorsal region of each arch, creating distinct dorsal, intermediate, and ventral domains of gene expression. During this stage, BMP (together with Hedgehog signaling) also induces the expression of gata3 in the maxillary domain (B) The gene expression domains generated in (A) result in differential domains of prrx1 and barx1 expression, with barx1 being expressed in the intermediate domain and prrx1 being expressed in the dorsal and ventral domains (left). This, in turn, results in heterochronic onsets of chondrogenesis, where barx1+ cells initiate chondrogenesis earlier than prrx1+ cells. This heterochrony, in part, dictates the shape/identity of the resulting skeletal elements. The spatial gene expression domains in the PAs also create differential regions of fox gene expression, which dictate whether a cell will undergo osteogenesis or chondrogenesis; sox9a+/fox-regions will initiate an osteogenic gene expression program, whereas sox9a+/fox + cells will initiate a chondrogenic program (right). All images are oriented with anterior facing left
Paper: Transforming growth factor beta signaling and craniofacial development: modeling human diseases in zebrafish. Sabrina C. Fox, et al. Front Cell Dev Biol. 2024;12(NA). PMC10879340, F4
Pathway figure: Zebrafish Studies on TGFB Signaling and Pharyngeal Arch Patterning
